EC 3.4.14.5: dipeptidyl-peptidase IV (BRENDA) (part 28 of 33)
Reaction: release of an N-terminal dipeptide, Xaa-Yaa-/-Zaa-, from a polypeptide, preferentially when Yaa is Pro, provided Zaa is neither Pro nor hydroxyproline
Application in Rattus norvegicus: medicine (specific inhibition of the enzyme shows efficacy in the treatment of type 2 diabetes) [Rosenblum 2003]; medicine (inhibition of DPP-IV can be an effective approach to treat type 2 diabetes mellitus by potentiating insulin secretion. 6-{2-[2-(5-cyano-4,5-dihydropyrazol-1-yl)-2-oxoethylamino]ethylamino}nicotinonitrile, i.e. KR-62436, could be good lead compound for further development as a new anti-diabetic agent) [Kim 2005]; medicine (imidazopiperidine amides as dipeptidyl peptidase IV inhibitors for the treatment of diabete, pharmacokinetic properties) [Chen 2007]; medicine (in genetically susceptible animals, inhibition of DPP IV increases arterial blood pressure via Y1 receptors when elevated blood pressure is reduced with antihypertensive drugs provided that the sympathetic nervous system is functional) [Jackson 2008]; medicine (genetic or environmental factors that decrease DPPIV activity might increase the risk of angiotensin-converting enzyme inhibitor-associated angioedema) [Byrd 2007]; veterinary medicine (inhibiting intragraft DPP IV enzymatic activity in a rat single-lung transplantation model abolishes ischemia/reperfusion injury after extended ischemia) [Zhai 2007]; medicine (a DPP-IV inhibitor (3-but-2-ynyl-5-methyl-2-piperazin-1-yl-3,5-dihydro-4H-imidazo[4,5-d]pyridazin-4-one tosylate) in combination with glybenclamide or nateglinide may be a promising option for the treatment of type 2 diabetes, and particularly, for controlling postprandial hyperglycemia in the clinic) [Yamazaki 2007]; veterinary medicine (inhibition of intragraft DPP IV enzymatic activity significantly reduces ischemia/reperfusion-associated pulmonary injury, allowing for successful transplantation after 18 h of ischemia) [Zhai 2006]; medicine (DPP-IV is a target for the treatment of type 2 diabetes) [Connolly 2008]; medicine (mRNA expression in ipsilateral and contralateral cortices. At day 3 post-ischemia, dipeptidyl peptidase IV, 8 and aminopeptidase N are identified in activated microglia and macrophages in the ipsilateral cortex. Seven days post artery occlusion, dipeptidyl peptidase IV immunoreactivity is found in the perikarya of surviving cortical neurons of the ipsilateral hemisphere. At the same time point, dipeptidyl peptidase IV, 8 and aminopeptidase N are targeted in astroglial cells. Total dipeptidyl peptidase IV, 8 and 9 activities remain constant in both hemispheres until day 3 post experimental ischemia, but are increased to 165% in the ipsilateral cortex at day 7. Dipeptidyl peptidase II and aminopeptidase N are up-regulated ipsilaterally from 6 h to 7 days post ischemia. IPC1755, a non-selective protease inhibitor, reveals a significant reduction of cortical lesions after transient cerebral ischemia) [Röhnert 2012]
Names used in Rattus norvegicus: dipeptidyl peptidase IV [Cohen 2004, Rosenblum 2003, Dobers 2000, Ihara 2001, Kondo 2007a, Sakashita 2007, Tsai 2006, Kurukulasuriya 2006, Backes 2007, Chen 2007, Jackson 2008, Byrd 2007, Feng 2007, Kim 2008a, Yamazaki 2007, Jackson 2007, Eckhardt 2008, Tsai 2009a, Tsai 2009b, Forssmann 2008, Connolly 2008, Michel 2008, Kirino 2009a, Nordhoff 2009a, Gupta 2009b]; dipeptidyl peptidase IV [Yeh 2010, Krupina 2009, Luft 2010, Kiraly 2009, Hung 2009, Kirino 2009b, Alponti 2011, Arscott 2009]; DPPIV [Cohen 2004, Dobers 2000, Ihara 2001, Girardi 2008, Koo 2007, Byrd 2007, Forssmann 2008, Alponti 2011, Arscott 2009]; DPP IV [Rosenblum 2003, Jackson 2008, Green 2006b, Zhai 2006, Kirino 2009a, Gupta 2009b, Hung 2009]; enzyme belongs to the protease clan SC [Rosenblum 2003]; CD26 (dipeptidyl-peptidase IV is identical with the adenosine deaminase binding protein CD26 on lymphocytes) [Dobers 2000]; CD26 [Longenecker 2006, Jackson 2008, Tsai 2009a, Tsai 2009b, Forssmann 2008, Michel 2008, Yeh 2010, Kiraly 2009, Kirino 2009b, Alponti 2011, Arscott 2009]; DPP-IV [Kim 2005, Kondo 2007a, Sakashita 2007, Kondo 2008, Coumar 2007, Yoshida 2007, Corbett 2007, Madar 2006, Yamazaki 2007, Matsuyama-Yokono 2008, Tsai 2009a, Tsai 2009b, Connolly 2008, Michel 2008, Yeh 2010, Luft 2010, Kiraly 2009]; h-DPPIV [Kurukulasuriya 2006]; DPP4 [Backes 2007, Jost 2009, Kirino 2009b]; DPP-4 [Kim 2007, Biftu 2007b, Chen 2007, Edmondson 2008, Drucker 2007, McKennon 2007, Augstein 2008, Feng 2007, Eckhardt 2007, Eckhardt 2008, Lee 2008, Fuchs 2009, Thomas 2008, Nordhoff 2009a]; dipeptidyl-peptidase 4 [McKennon 2007]; dipeptidylpeptidase IV [Green 2006b]; dipeptidyl peptidase-IV [Madar 2006, Matsuyama-Yokono 2008]; dipeptidyl peptidase 4 [Jost 2009, Fuchs 2009, Thomas 2008]; dipeptidyl peptidase-4 [Lee 2008]; DP-IV [Krupina 2009]

Protein in Sus scrofa: studied in [Heins 1988, Gonschor 1985, Harada 1984, Heins 1984, Fukasawa 1983, Ichinose 1982, Yoshimoto 1982, Fukasawa 1981b, Macnair 1979, Svensson 1978, Fukasawa 1978, Kenny 1976, Ohkubo 1994, Lorey 2000, Stockel-Maschek 2000, Faust 2003, Stoeckel-Maschek 2003, Rosenblum 2003, Lorey 2002, Gilmore 2006, Kim 2005, Taldone 2008, Drucker 2007, Faidley 2006, Bourgault 2008]; DPP4 (P22411) [Engel 2003, Engel 2006]
Reaction and mechanism in Sus scrofa: release of an N-terminal dipeptide, Xaa-Yaa-/-Zaa-, from a polypeptide, preferentially when Yaa is Pro, provided Zaa is neither Pro nor hydroxyproline (proline specific serine protease) [Stoeckel-Maschek 2003]; release of an N-terminal dipeptide, Xaa-Yaa-/-Zaa-, from a polypeptide, preferentially when Yaa is Pro, provided Zaa is neither Pro nor hydroxyproline (cleaves dipeptides containing proline or alanine or one of several other amino acids at the penultimate position from the amino termini of substrates, contains a Ser-His-Asp catalytic triad, active site structure, the Glu-Glu motif is necessary for amino dipeptide selection) [Rosenblum 2003]; release of an N-terminal dipeptide, Xaa-Yaa-/-Zaa-, from a polypeptide, preferentially when Yaa is Pro, provided Zaa is neither Pro nor hydroxyproline (enzyme is an ectopeptidase) [Lorey 2002]; release of an N-terminal dipeptide, Xaa-Yaa-/-Zaa-, from a polypeptide, preferentially when Yaa is Pro, provided Zaa is neither Pro nor hydroxyproline (catalytic domain structure, active site and substrate recognition study) [Engel 2003]
Natural substrates and products in Sus scrofa: the enzyme participates in the catabolism of bradykinin and substance P as well as the post-translational processing of various other peptides [Heins 1984]; enzyme plays a key role in the regulation of differentiation and growth of lymphocytes [Faust 2003]; glucagon-like peptide-1 + H2O -> ? (dipeptidyl peptidase-IV is an enzyme responsible for the inactivation of the glucoregulatory incretin hormones glucagon-like peptide-1and glucose-dependent insulinotropic polypeptide) [Taldone 2008]; glucose-dependent insulinotropic polypeptide + H2O -> ? (dipeptidyl peptidase-IV is an enzyme responsible for the inactivation of the glucoregulatory incretin hormones glucagon-like peptide-1and glucose-dependent insulinotropic polypeptide) [Taldone 2008]
Substrates and products in Sus scrofa: specificity: specific for the S configuration of the amino-acid residue in P1 and P2 position if the penultimate residue is Pro, derivatives of Gly-Pro-4-nitroanilide where the N-terminal amino group is methylated are hydrolyzed [Heins 1988]; Gly-Pro-2-naphthylamide + H2O -> Gly-Pro + 2-naphthylamine [Gonschor 1985, Yoshimoto 1982, Macnair 1979, Svensson 1978, Kenny 1976]; Gly-Pro-4-nitroanilide + H2O -> Gly-Pro + 4-nitroaniline [Heins 1984, Fukasawa 1983, Ichinose 1982, Yoshimoto 1982, Fukasawa 1981b, Svensson 1978, Stockel-Maschek 2000, Lorey 2002]; Ala-Ala-2-naphthylamide + H2O -> Ala-Ala + 2-naphthylamine [Yoshimoto 1982, Macnair 1979, Svensson 1978]; Gly-Pro-4-methylcoumarin 7-amide + H2O -> Gly-Pro + 7-amino-4-methylcoumarin [Yoshimoto 1982, Ohkubo 1994, Gilmore 2006]; Glu-Pro-4-nitroanilide + H2O -> Glu-Pro + 4-nitroaniline [Fukasawa 1981b]; Lys-Pro-4-nitroanilide + H2O -> Lys-Pro + 4-nitroaniline (34% of the activity with Gly-Pro-4-nitroanilide) [Fukasawa 1981b]; Ala-4-nitroanilide + H2O -> Ala + 4-nitroaniline (low activity) [Svensson 1978]; Ala-Ala-Ala + H2O -> Ala-Ala + Ala [Svensson 1978, Kenny 1976]; Gly-L-Pro-4-nitroanilide + H2O -> Gly-L-Pro + 4-nitroaniline [Svensson 1978]; Gly-L-Pro-L-Ala + H2O -> Gly-L-Pro + L-Ala [Svensson 1978, Kenny 1976]; L-Ala-L-Ala-L-Ala-L-Ala + H2O -> L-Ala-L-Ala [Svensson 1978]; L-Leu-L-Leu-L-Val-L-Tyr-L-Ser + H2O -> Leu-Leu + Val-Tyr + Ser [Svensson 1978]; Ala-Ala-Ala-Ala-Ala + H2O -> Ala-Ala + Ala-Ala-Ala (product: with traces of Ala4 and Ala after 2.5 h incubation) [Kenny 1976]; Ala-Pro-Gly + H2O -> Ala-Pro + Gly [Kenny 1976]; benzyloxycarbonyl-Gly-Pro-Gly-Gly-Pro-Ala + H2O -> Gly-Gly-Pro + Gly-Gly-Pro-Ala + Ala + Gly-Pro + Gly-Pro-Ala + ? [Kenny 1976]; benzyloxycarbonyl-Gly-Pro-Leu-Gly-Pro + H2O -> Leu-Gly-Pro + ? [Kenny 1976]; L-Ala-L-Ala-L-Ala-L-Ala + H2O -> L-Ala-L-Ala (product: with traces of Ala3 and Ala after 2.5 h incubation) [Kenny 1976]; Val-Ala-Ala-Phe + H2O -> Val-Ala + Ala-Phe [Kenny 1976]; Lys-Ala-4-methylcoumarin 7-amide + H2O -> Lys-Ala + 7-amino-4-methylcoumarin [Ohkubo 1994]; Gly-L-Pro-rhodamine 110-(N-pentyl)maleimide + H2O -> Gly-L-Pro + rhodamine 110-(N-pentyl)maleimide [Lorey 2000, Lorey 2002]; N-(Ala-Pro)-N'-6-(3,4-dichloromaleimidyl)-hexanoyl-rhodamine 110 + H2O -> Ala-Pro + N-6-(3,4-dichloromaleimidyl)-hexanoyl-rhodamine 110 (fluorogenic substrate) [Lorey 2000]; N-(Gly-Pro)-N'-(4-chlorobutanoyl)-rhodamine 110 + H2O -> Gly-Pro + N-(4-chlorobutanoyl)-rhodamine 110 (fluorogenic substrate) [Lorey 2000]
Substrates and products in Sus scrofa: N-(Gly-Pro)-N'-(4-chloromethyl)benzoyl-rhodamine 110 + H2O -> Gly-Pro + N-(4-chloromethyl)benzoyl-rhodamine 110 (fluorogenic substrate) [Lorey 2000]; N-(Gly-Pro)-N'-(5-bromopentanoyl)-rhodamine 110 + H2O -> Gly-Pro + N-(5-bromopentanoyl)-rhodamine 110 (fluorogenic substrate) [Lorey 2000]; N-(Gly-Pro)-N'-(5-chloropentanoyl)-rhodamine 110 + H2O -> Gly-Pro + N-(5-chloropentanoyl)-rhodamine 110 (fluorogenic substrate) [Lorey 2000]; N-(Gly-Pro)-N'-4-(maleimidyl)butanoyl-rhodamine 110 + H2O -> Gly-Pro + N-4-(maleimidyl)butanoyl-rhodamine 110 (fluorogenic substrate) [Lorey 2000]; N-(Gly-Pro)-N'-6-(maleimidyl)hexanoyl-rhodamine 110 + H2O -> Gly-Pro + N-6-(maleimidyl)hexanoyl-rhodamine 110 (fluorogenic substrate) [Lorey 2000]; N-(Gly-Pro)-N'-acetyl-rhodamine 110 + H2O -> Gly-Pro + N-acetyl-rhodamine 110 (fluorogenic substrate) [Lorey 2000]; N-(Gly-Pro)-N'-chloroacetyl-rhodamine 110 + H2O -> Gly-Pro + N-chloroacetyl-rhodamine 110 (fluorogenic substrate) [Lorey 2000]; (Ala-Pro)2-rhodamine R110 + H2O -> Ala-Pro + rhodamine R110 [Faust 2003]; Ala-Pro-4-nitroanilide + H2O -> Ala-Pro + 4-nitroaniline [Stoeckel-Maschek 2003]; broad substrate specificity, structural elements of the substrate protein outside the immediate primary sequence of the cleavage site are crucial [Rosenblum 2003]; larger compounds are cleaved with lower efficiency, importance of steric effects [Lorey 2002]; N-(Ala-Pro)-N'-6-(3,4-dichloromaleimidyl)-hexanoyl-rhodamine 110 + H2O -> Ala-Pro + N-6-(3,4-dichloromaleimidyl)-hexanoyl-rhodamine 110 (fluorogenic substrate, membrane-anchored on the cell surface in a cell-based assay) [Lorey 2002]; N-(Gly-Pro)-N'-(4-chlorobutanoyl)-rhodamine 110 + H2O -> Gly-Pro + N-(4-chlorobutanoyl)-rhodamine 110 (fluorogenic substrate, membrane-anchored on the cell surface in a cell-based assay) [Lorey 2002]; N-(Gly-Pro)-N'-(4-chloromethyl)benzoyl-rhodamine 110 + H2O -> Gly-Pro + N-(4-chloromethyl)benzoyl-rhodamine 110 (fluorogenic substrate, membrane-anchored on the cell surface in a cell-based assay) [Lorey 2002]; N-(Gly-Pro)-N'-(5-bromopentanoyl)-rhodamine 110 + H2O -> Gly-Pro + N-(5-bromopentanoyl)-rhodamine 110 (fluorogenic substrate, membrane-anchored on the cell surface in a cell-based assay) [Lorey 2002]; N-(Gly-Pro)-N'-(5-chloropentanoyl)-rhodamine 110 + H2O -> Gly-Pro + N-(5-chloropentanoyl)-rhodamine 110 (fluorogenic substrate, membrane-anchored on the cell surface in a cell-based assay) [Lorey 2002]; N-(Gly-Pro)-N'-4-(maleimidyl)butanoyl-rhodamine 110 + H2O -> Gly-Pro + N-4-(maleimidyl)butanoyl-rhodamine 110 (fluorogenic substrate, membrane-anchored on the cell surface in a cell-based assay) [Lorey 2002]

References:
[Heins 1988] Heins, J.; Welker, P.; Schönlein, C.; Born, I.; Hartrodt, B.; Neubert, K.; Tsuru, D.; Barth, A. Mechanism of proline-specific proteinases: (I) Substrate specificity of dipeptidyl peptidase IV from pig kidney and proline-specific endopeptidase from Flavobacterium meningosepticum (1988), Biochim. Biophys. Acta, 954, 161-169.
[Gonschor 1985] Gonschor, H.; Schäfer, W. Dipeptidyl peptidase IV. Purification for use in peptide sequencing (1985), Biol. Chem. Hoppe-Seyler, 366, 157-165.
[Harada 1984] Harada, M.; Hiraoka, B.Y.; Fukasawa, K.M.; Fukasawa, K. Chemical modification of dipeptidyl peptidase iv: involvement of an essential tryptophan residue at the substrate binding site (1984), Arch. Biochem. Biophys., 234, 622-628.
[Heins 1984] Heins, J.; Neubert, K.; Barth, A.; Canizaro, P.C.; Behal, F.J. Kinetic investigation of the hydrolysis of aminoacyl p-nitroanilides by dipeptidyl peptidase IV from human and pig kidney (1984), Biochim. Biophys. Acta, 785, 30-35.
[Fukasawa 1983] Fukasawa, K.M.; Fukasawa, K.; Hiraoka, B.Y.; Harada, M. Characterization of a soluble form of dipeptidyl peptidase IV from pig liver (1983), Experientia, 39, 1005-1007.
[Ichinose 1982] Ichinose, M.; Maeda, R.; Fukuda, T.; Watanabe, B.; Ishimaru, T.; Izumi, M.; Miyake, S.; Takamori, M. Partial purification and characterization of glycylprolyl dipeptidyl aminopeptidase in porcine pancreas (1982), Biochim. Biophys. Acta, 719, 527-531.
[Yoshimoto 1982] Yoshimoto, T.; Kita, T.; Ichinose, M.; Tsuru, D. Dipeptidyl aminopeptidase IV from porcine pancreas (1982), J. Biochem., 92, 275-282.
[Fukasawa 1981b] Fukasawa, K.M.; Fukasawa, K.; Hiraoka, B.Y.; Harada, M. Comparison of dipeptidyl peptidase IV prepared from pig liver and kidney (1981), Biochim. Biophys. Acta, 657, 179-189.
[Macnair 1979] Macnair, R.D.C.; Kenny, A.J. Proteins of the kidney microvillar membrane. The amphipathic form of dipeptidyl peptidase IV (1979), Biochem. J., 179, 379-395.
[Svensson 1978] Svensson, B.; Danielsen, M.; Staun, M.; Jeppesen, L.; Noren, O.; Sjöström, H. An amphiphilic form of dipeptidyl peptidase IV from pig small-intestinal brush-border membrane. Purification by immunoadsorbent chromatography and some properties (1978), Eur. J. Biochem., 90, 489-498.
[Fukasawa 1978] Fukasawa, K.M.; Fukasawa, K.; Harada, M. Dipeptidyl aminopeptidase IV, a glycoprotein from pig kidney (1978), Biochim. Biophys. Acta, 535, 161-166.
[Kenny 1976] Kenny, A.J.; Booth, A.G.; George, S.G.; Ingram, J.; Kershaw, D.; Wood, E.J.; Young, A.R. Dipeptidyl peptidase IV, a kidney brush-border serine peptidase (1976), Biochem. J., 155, 169-182.
[Ohkubo 1994] Ohkubo, I.; Huang, K.; Ochiai, Y.; Takagaki, M.; Kani, K. Dipeptidyl peptidase IV from porcine seminal plasma: purification, characterization, and N-terminal amino acid sequence (1994), J. Biochem., 116, 1182-1186.
[Lorey 2000] Lorey, S.; Faust, J.; Buhling, F.; Ansorge, S.; Neubert, K. A new type of fluorogenic substrates for determination of cellular dipeptidyl peptidase IV (DP IV/CD26) activity (2000), Adv. Exp. Med. Biol., 477, 111-115.
[Stockel-Maschek 2000] Stockel-Maschek, A.; Stiebitz, B.; Born, I.; Faust, J.; Mogelin, W.; Neubert, K. Potent inhibitors of dipeptidyl peptidase IV and their mechanisms of inhibition (2000), Adv. Exp. Med. Biol., 477, 117-123.
[Faust 2003] Faust, J.; Fuchs, P.; Wrenger, S.; Reinhold, D.; Stoeckel-Maschek, A.; Kaehne, T.; Ansorge, S.; Neubert, K. Dipeptidyl peptidase IV inhibitors with the N-terminal MXP sequence: structure-activity-relationships (2003), Adv. Exp. Med. Biol., 524, 175-179.
[Stoeckel-Maschek 2003] Stoeckel-Maschek, A.; Stiebitz, B.; Faust, J.; Born, I.; Kaehne, T.; Gorrell, M.D.; Neubert, K. Different inhibition mechanisms of dipeptidyl peptidase IV by tryptophan containing peptides and amides (2003), Adv. Exp. Med. Biol., 524, 69-72.
[Cohen 2004] Cohen, M.; Fruitier-Arnaudin, I.; Piot, J.M. Hemorphins: substrates and/or inhibitors of dipeptidyl peptidase IV. Hemorphins N-terminus sequence influence on the interaction between hemorphins and DPPIV (2004), Biochimie, 86, 31-37.
[Rosenblum 2003] Rosenblum, J.S.; Kozarich, J.W. Prolyl peptidases: a serine protease subfamily with high potential for drug discovery (2003), Curr. Opin. Chem. Biol., 7, 496-504.
[Dobers 2000] Dobers, J.; Grams, S.; Reutter, W.; Fan, H. Roles of cysteines in rat dipeptidyl peptidase IV/CD26 in processing and proteolytic activity (2000), Eur. J. Biochem., 267, 5093-5100.
[Ihara 2001] Ihara, T.; Tsujikawa, T.; Fujiyama, Y.; Ueyama, H.; Bamba, T.; Ohkubo, I. Enhancement of brush border peptidase activity in rat jejunum during starvation (2001), Int. Congr. Ser., 1218, 389-393.
[Lorey 2002] Lorey, S.; Faust, J.; Mrestani-Klaus, C.; Kaehne, T.; Ansorge, S.; Neubert, K.; Buehling, F. Transcellular proteolysis demonstrated by novel cell surface-associated substrates of dipeptidyl peptidase IV (CD26) (2002), J. Biol. Chem., 277, 33170-33177.
[Engel 2003] Engel, M.; Hoffmann, T.; Wagner, L.; Wermann, M.; Heiser, U.; Kiefersauer, R.; Huber, R.; Bode, W.; Demuth, H.U.; Brandstetter, H. The crystal structure of dipeptidyl peptidase IV (CD26) reveals its functional regulation and enzymatic mechanism (2003), Proc. Natl. Acad. Sci. USA, 100, 5063-5068.
[Gilmore 2006] Gilmore, B.F.; Carson, L.; McShane, L.L.; Quinn, D.; Coulter, W.A.; Walker, B. Synthesis, kinetic evaluation, and utilization of a biotinylated dipeptide proline diphenyl phosphonate for the disclosure of dipeptidyl peptidase IV-like serine proteases (2006), Biochem. Biophys. Res. Commun., 347, 373-379.
[Longenecker 2006] Longenecker, K.L.; Stewart, K.D.; Madar, D.J.; Jakob, C.G.; Fry, E.H.; Wilk, S.; Lin, C.W.; Ballaron, S.J.; Stashko, M.A.; Lubben, T.H.; Yong, H.; Pireh, D.; Pei, Z.; Basha, F.; Wiedeman, P.E.; von Geldern, T.W.; Trevillyan, J.M.; Stoll, V.S. Crystal structures of DPP-IV (CD26) from rat kidney exhibit flexible accommodation of peptidase-selective inhibitors (2006), Biochemistry, 45, 7474-7482.
[Kim 2005] Kim, K.R.; Rhee, S.D.; Kim, H.Y.; Jung, W.H.; Yang, S.D.; Kim, S.S.; Ahn, J.H.; Cheon, H.G. KR-62436, 6-{2-[2-(5-cyano-4,5-dihydropyrazol-1-yl)-2-oxoethylamino]ethylamino}nicotinonitrile, is a novel dipeptidyl peptidase-IV (DPP-IV) inhibitor with anti-hyperglycemic activity (2005), Eur. J. Pharmacol., 518, 63-70.
[Engel 2006] Engel, M.; Hoffmann, T.; Manhart, S.; Heiser, U.; Chambre, S.; Huber, R.; Demuth, H.U.; Bode, W. Rigidity and flexibility of dipeptidyl peptidase IV: crystal structures of and docking experiments with DPIV (2006), J. Mol. Biol., 355, 768-783.
[Girardi 2008] Girardi, A.C.; Fukuda, L.E.; Rossoni, L.V.; Malnic, G.; Reboucas, N.A. Dipeptidyl peptidase IV inhibition downregulates Na+ - H+ exchanger NHE3 in rat renal proximal tubule (2008), Am. J. Physiol. Renal Physiol., 294, F414-F422.
[Kondo 2007a] Kondo, T.; Nekado, T.; Sugimoto, I.; Ochi, K.; Takai, S.; Kinoshita, A.; Tajima, Y.; Yamamoto, S.; Kawabata, K.; Nakai, H.; Toda, M. Design and synthesis of new potent dipeptidyl peptidase IV inhibitors with enhanced ex vivo duration (2007), Bioorg. Med. Chem., 15, 2631-2650.
[Sakashita 2007] Sakashita, H.; Akahoshi, F.; Yoshida, T.; Kitajima, H.; Hayashi, Y.; Ishii, S.; Takashina, Y.; Tsutsumiuchi, R.; Ono, S. Lead optimization of [(S)-gamma-(arylamino)prolyl]thiazolidine focused on gamma-substituent: Indoline compounds as potent DPP-IV inhibitors (2007), Bioorg. Med. Chem., 15, 641-655.
[Kondo 2008] Kondo, T.; Nekado, T.; Sugimoto, I.; Ochi, K.; Takai, S.; Kinoshita, A.; Hatayama, A.; Yamamoto, S.; Kawabata, K.; Nakai, H.; Toda, M. Discovery of long-acting N-(cyanomethyl)-N-alkyl-L-prolinamide inhibitors of dipeptidyl peptidase IV (2008), Bioorg. Med. Chem., 16, 190-208.
[Tsai 2006] Tsai, T.Y.; Coumar, M.S.; Hsu, T.; Hsieh, H.P.; Chien, C.H.; Chen, C.T.; Chang, C.N.; Lo, Y.K.; Wu, S.H.; Huang, C.Y.; Huang, Y.W.; Wang, M.H.; Wu, H.Y.; Lee, H.J.; Chen, X.; Chao, Y.S.; Jiaang, W.T. Substituted pyrrolidine-2,4-dicarboxylic acid amides as potent dipeptidyl peptidase IV inhibitors (2006), Bioorg. Med. Chem. Lett., 16, 3268-3272.
[Kurukulasuriya 2006] Kurukulasuriya, R.; Rohde, J.J.; Szczepankiewicz, B.G.; Basha, F.; Lai, C.; Jae, H.S.; Winn, M.; Stewart, K.D.; Longenecker, K.L.; Lubben, T.W.; Ballaron, S.J.; Sham, H.L.; von Geldern, T.W. Xanthine mimetics as potent dipeptidyl peptidase IV inhibitors (2006), Bioorg. Med. Chem. Lett., 16, 6226-6230.
[Coumar 2007] Coumar, M.S.; Chang, C.N.; Chen, C.T.; Chen, X.; Chien, C.H.; Tsai, T.Y.; Cheng, J.H.; Wu, H.Y.; Han, C.H.; Wu, S.H.; Huang, Y.W.; Hsu, T.; Hsu, L.J.; Chao, Y.S.; Hsieh, H.P.; Jiaang, W.T. 3-[2-((2S)-2-Cyano-pyrrolidin-1-yl)-2-oxo-ethylamino]-3-methyl-butyramide analogues as selective DPP-IV inhibitors for the treatment of type-II diabetes (2007), Bioorg. Med. Chem. Lett., 17, 1274-1279.
[Backes 2007] Backes, B.J.; Longenecker, K.; Hamilton, G.L.; Stewart, K.; Lai, C.; Kopecka, H.; von Geldern, T.W.; Madar, D.J.; Pei, Z.; Lubben, T.H.; Zinker, B.A.; Tian, Z.; Ballaron, S.J.; Stashko, M.A.; Mika, A.K.; Beno, D.W.; Kempf-Grote, A.J.; Black-Schaefer, C.; Sham, H.L.; Trevillyan, J.M. Pyrrolidine-constrained phenethylamines: The design of potent, selective, and pharmacologically efficacious dipeptidyl peptidase IV (DPP4) inhibitors from a lead-like screening hit (2007), Bioorg. Med. Chem. Lett., 17, 2005-2012.
[Yoshida 2007] Yoshida, T.; Sakashita, H.; Akahoshi, F.; Hayashi, Y. [(S)-gamma-(4-Aryl-1-piperazinyl)-l-prolyl]thiazolidines as a novel series of highly potent and long-lasting DPP-IV inhibitors (2007), Bioorg. Med. Chem. Lett., 17, 2618-2621.
[Kim 2007] Kim, D.; Kowalchick, J.E.; Edmondson, S.D.; Mastracchio, A.; Xu, J.; Eiermann, G.J.; Leiting, B.; Wu, J.K.; Pryor, K.D.; Patel, R.A.; He, H.; Lyons, K.A.; Thornberry, N.A.; Weber, A.E. Triazolopiperazine-amides as dipeptidyl peptidase IV inhibitors: close analogs of JANUVIA (sitagliptin phosphate) (2007), Bioorg. Med. Chem. Lett., 17, 3373-3377.
[Koo 2007] Koo, K.D.; Kim, M.J.; Kim, S.; Kim, K.H.; Hong, S.Y.; Hur, G.C.; Yim, H.J.; Kim, G.T.; Han, H.O.; Kwon, O.H.; Kwon, T.S.; Koh, J.S.; Lee, C.S. Synthesis, SAR, and X-ray structure of novel potent DPPIV inhibitors: oxadiazolyl ketones (2007), Bioorg. Med. Chem. Lett., 17, 4167-4172.
[Biftu 2007b] Biftu, T.; Feng, D.; Qian, X.; Liang, G.B.; Kieczykowski, G.; Eiermann, G.; He, H.; Leiting, B.; Lyons, K.; Petrov, A.; Sinha-Roy, R.; Zhang, B.; Scapin, G.; Patel, S.; Gao, Y.D.; Singh, S.; Wu, J.; Zhang, X.; Thornberry, N.A.; Weber, A.E. (3R)-4-[(3R)-3-Amino-4-(2,4,5-trifluorophenyl)butanoyl]-3-(2,2,2-trifluoroethyl)-1,4-diazepan-2-one, a selective dipeptidyl peptidase IV inhibitor for the treatment of type 2 diabetes (2007), Bioorg. Med. Chem. Lett., 17, 49-52.
[Chen 2007] Chen, P.; Caldwell, C.G.; Mathvink, R.J.; Leiting, B.; Marsilio, F.; Patel, R.A.; Wu, J.K.; He, H.; Lyons, K.A.; Thornberry, N.A.; Weber, A.E. Imidazopiperidine amides as dipeptidyl peptidase IV inhibitors for the treatment of diabetes (2007), Bioorg. Med. Chem. Lett., 17, 5853-5857.
[Corbett 2007] Corbett, J.W.; Dirico, K.; Song, W.; Boscoe, B.P.; Doran, S.D.; Boyer, D.; Qiu, X.; Ammirati, M.; Vanvolkenburg, M.A.; McPherson, R.K.; Parker, J.C.; Cox, E.D. Design and synthesis of potent amido- and benzyl-substituted cis-3-amino-4-(2-cyanopyrrolidide)pyrrolidinyl DPP-IV inhibitors (2007), Bioorg. Med. Chem. Lett., 17, 6707-6713.
[Edmondson 2008] Edmondson, S.D.; Wei, L.; Xu, J.; Shang, J.; Xu, S.; Pang, J.; Chaudhary, A.; Dean, D.C.; He, H.; Leiting, B.; Lyons, K.A.; Patel, R.A.; Patel, S.B.; Scapin, G.; Wu, J.K.; Beconi, M.G.; Thornberry, N.A.; Weber, A.E. Fluoroolefins as amide bond mimics in dipeptidyl peptidase IV inhibitors (2008), Bioorg. Med. Chem. Lett., 18, 2409-2413.
[Taldone 2008] Taldone, T.; Zito, S.W.; Talele, T.T. Inhibition of dipeptidyl peptidase-IV (DPP-IV) by atorvastatin (2008), Bioorg. Med. Chem. Lett., 18, 479-484.
[Jackson 2008] Jackson, E.K.; Dubinion, J.H.; Mi, Z. Effects of dipeptidyl peptidase iv inhibition on arterial blood pressure (2008), Clin. Exp. Pharmacol. Physiol., 35, 29-34.
[Drucker 2007] Drucker, D.J. Dipeptidyl peptidase-4 inhibition and the treatment of type 2 diabetes: preclinical biology and mechanisms of action (2007), Diabetes Care, 30, 1335-1343.
[McKennon 2007] McKennon, S.A.; Campbell, R.K. The physiology of incretin hormones and the basis for DPP-4 inhibitors (2007), Diabetes Educ., 33, 55-66.
[Augstein 2008] Augstein, P.; Berg, S.; Heinke, P.; Altmann, S.; Salzsieder, E.; Demuth, H.U.; Freyse, E.J. Efficacy of the dipeptidyl peptidase IV inhibitor isoleucine thiazolidide (P32/98) in fatty Zucker rats with incipient and manifest impaired glucose tolerance (2008), Diabetes Obes. Metab., 10, 850-861.
[Faidley 2006] Faidley, T.D.; Leiting, B.; Pryor, K.D.; Lyons, K.; Hickey, G.J.; Thompson, D.R. Inhibition of dipeptidyl-peptidase IV does not increase circulating IGF-1 concentrations in growing pigs (2006), Exp. Biol. Med., 231, 1373-1378.
[Green 2006b] Green, B.D.; Flatt, P.R.; Bailey, C.J. Inhibition of dipeptidylpeptidase IV activity as a therapy of type 2 diabetes (2006), Expert. Opin. Emerg. Drugs, 11, 525-539.
[Byrd 2007] Byrd, J.B.; Shreevatsa, A.; Putlur, P.; Foretia, D.; McAlexander, L.; Sinha, T.; Does, M.D.; Brown, N.J. Dipeptidyl peptidase IV deficiency increases susceptibility to angiotensin-converting enzyme inhibitor-induced peritracheal edema (2007), J. Allergy Clin. Immunol., 120, 403-408.
[Zhai 2007] Zhai, W.; Cardell, M.; De Meester, I.; Augustyns, K.; Hillinger, S.; Inci, I.; Arni, S.; Jungraithmayr, W.; Scharpe, S.; Weder, W.; Korom, S. Intragraft DPP IV inhibition attenuates post-transplant pulmonary ischemia/reperfusion injury after extended ischemia (2007), J. Heart Lung Transplant., 26, 174-180.
[Madar 2006] Madar, D.J.; Kopecka, H.; Pireh, D.; Yong, H.; Pei, Z.; Li, X.; Wiedeman, P.E.; Djuric, S.W.; Von Geldern, T.W.; Fickes, M.G.; Bhagavatula, L.; McDermott, T.; Wittenberger, S.; Richards, S.J.; Longenecker, K.L.; Stewart, K.D.; Lubben, T.H.; Ballaron, S.J.; Stashko, M.A.; Long, M.A.; Wells, H.; Zinker, B.A. Discovery of (2-(4-((2-(2S,5R)-2-cyano-5-ethynyl-1-pyrrolidinyl)-2-oxoethyl)amino)-4-methyl-1-piperidinyl)-4-pyridinecarboxylic acid (ABT-279): a very potent, selective, effective, and well-tolerated inhibitor of dipeptidyl peptidase-IV, useful for the treatment of diabetes (2006), J. Med. Chem., 49, 6416-6420.
[Feng 2007] Feng, J.; Zhang, Z.; Wallace, M.B.; Stafford, J.A.; Kaldor, S.W.; Kassel, D.B.; Navre, M.; Shi, L.; Skene, R.J.; Asakawa, T.; Takeuchi, K.; Xu, R.; Webb, D.R.; Gwaltney, S.L. Discovery of alogliptin: a potent, selective, bioavailable, and efficacious inhibitor of dipeptidyl peptidase IV (2007), J. Med. Chem., 50, 2297-2300.
[Eckhardt 2007] Eckhardt, M.; Langkopf, E.; Mark, M.; Tadayyon, M.; Thomas, L.; Nar, H.; Pfrengle, W.; Guth, B.; Lotz, R.; Sieger, P.; Fuchs, H.; Himmelsbach, F. 8-(3-(R)-aminopiperidin-1-yl)-7-but-2-ynyl-3-methyl-1-(4-methyl-quinazolin-2-ylmethyl)-3,7-dihydropurine-2,6-dione (BI 1356), a highly potent, selective, long-acting, and orally bioavailable DPP-4 inhibitor for the treatment of type 2 diabetes (2007), J. Med. Chem., 50, 6450-6453.
[Kim 2008a] Kim, D.; Kowalchick, J.E.; Brockunier, L.L.; Parmee, E.R.; Eiermann, G.J.; Fisher, M.H.; He, H.; Leiting, B.; Lyons, K.; Scapin, G.; Patel, S.B.; Petrov, A.; Pryor, K.D.; Roy, R.S.; Wu, J.K.; Zhang, X.; Wyvratt, M.J.; Zhang, B.B.; Zhu, L.; Thornberry, N.A.; Weber, A.E. Discovery of potent and selective dipeptidyl peptidase IV inhibitors derived from beta-aminoamides bearing subsituted triazolopiperazines (2008), J. Med. Chem., 51, 589-602.
[Yamazaki 2007] Yamazaki, K.; Yasuda, N.; Inoue, T.; Yamamoto, E.; Sugaya, Y.; Nagakura, T.; Shinoda, M.; Clark, R.; Saeki, T.; Tanaka, I. Effects of the combination of a dipeptidyl peptidase IV inhibitor and an insulin secretagogue on glucose and insulin levels in mice and rats (2007), J. Pharmacol. Exp. Ther., 320, 738-746.
[Jackson 2007] Jackson, E.K.; Zhang, M.; Liu, W.; Mi, Z. Inhibition of renal dipeptidyl peptidase IV enhances peptide YY1-36-induced potentiation of angiotensin II-mediated renal vasoconstriction in spontaneously hypertensive rats (2007), J. Pharmacol. Exp. Ther., 323, 431-437.
[Bourgault 2008] Bourgault, S.; Vaudry, D.; Botia, B.; Couvineau, A.; Laburthe, M.; Vaudry, H.; Fournier, A. Novel stable PACAP analogs with potent activity towards the PAC1 receptor (2008), Peptides, 29, 919-932.
[Zhai 2006] Zhai, W.; Cardell, M.; De Meester, I.; Augustyns, K.; Hillinger, S.; Inci, I.; Arni, S.; Jungraithmayr, W.; Scharpe, S.; Weder, W.; Korom, S. Ischemia/reperfusion injury: The role of CD26/dipeptidyl-peptidase-IV-inhibition in lung transplantation (2006), Transplant. Proc., 38, 3369-3371.
[Matsuyama-Yokono 2008] Matsuyama-Yokono, A.; Tahara, A.; Nakano, R.; Someya, Y.; Nagase, I.; Hayakawa, M.; Shibasaki, M. ASP8497 is a novel selective and competitive dipeptidyl peptidase-IV inhibitor with antihyperglycemic activity (2008), Biochem. Pharmacol., 76, 98-107.
[Jost 2009] Jost, M.M.; Lamerz, J.; Tammen, H.; Menzel, C.; De Meester, I.; Lambeir, A.M.; Augustyns, K.; Scharpe, S.; Zucht, H.D.; Rose, H.; Juergens, M.; Schulz-Knappe, P.; Budde, P. In vivo profiling of DPP4 inhibitors reveals alterations in collagen metabolism and accumulation of an amyloid peptide in rat plasma (2009), Biochem. Pharmacol., 77, 228-237.
[Eckhardt 2008] Eckhardt, M.; Hauel, N.; Himmelsbach, F.; Langkopf, E.; Nar, H.; Mark, M.; Tadayyon, M.; Thomas, L.; Guth, B.; Lotz, R. 3,5-Dihydro-imidazo[4,5-d]pyridazin-4-ones: a class of potent DPP-4 inhibitors (2008), Bioorg. Med. Chem. Lett., 18, 3158-3162.
[Tsai 2009a] Tsai, T.Y.; Hsu, T.; Chen, C.T.; Cheng, J.H.; Chiou, M.C.; Huang, C.H.; Tseng, Y.J.; Yeh, T.K.; Huang, C.Y.; Yeh, K.C.; Huang, Y.W.; Wu, S.H.; Wang, M.H.; Chen, X.; Chao, Y.S.; Jiaang, W.T. Rational design and synthesis of potent and long-lasting glutamic acid-based dipeptidyl peptidase IV inhibitors (2009), Bioorg. Med. Chem. Lett., 19, 1908-1912.
[Tsai 2009b] Tsai, T.Y.; Hsu, T.; Chen, C.T.; Cheng, J.H.; Yeh, T.K.; Chen, X.; Huang, C.Y.; Chang, C.N.; Yeh, K.C.; Hsieh, S.H.; Chien, C.H.; Chang, Y.W.; Huang, C.H.; Huang, Y.W.; Huang, C.L.; Wu, S.H.; Wang, M.H.; Lu, C.T.; Chao, Y.S.; Jiaang, W.T. Novel trans-2-aryl-cyclopropylamine analogues as potent and selective dipeptidyl peptidase IV inhibitors (2009), Bioorg. Med. Chem., 17, 2388-2399.
[Lee 2008] Lee, B.; Shi, L.; Kassel, D.B.; Asakawa, T.; Takeuchi, K.; Christopher, R.J. Pharmacokinetic, pharmacodynamic, and efficacy profiles of alogliptin, a novel inhibitor of dipeptidyl peptidase-4, in rats, dogs, and monkeys (2008), Eur. J. Pharmacol., 589, 306-314.
[Forssmann 2008] Forssmann, U.; Stoetzer, C.; Stephan, M.; Kruschinski, C.; Skripuletz, T.; Schade, J.; Schmiedl, A.; Pabst, R.; Wagner, L.; Hoffmann, T.; Kehlen, A.; Escher, S.E.; Forssmann, W.G.; Elsner, J.; von Hoersten, S. Inhibition of CD26/dipeptidyl peptidase IV enhances CCL11/eotaxin-mediated recruitment of eosinophils in vivo (2008), J. Immunol., 181, 1120-1127.
[Connolly 2008] Connolly, B.A.; Sanford, D.G.; Chiluwal, A.K.; Healey, S.E.; Peters, D.E.; Dimare, M.T.; Wu, W.; Liu, Y.; Maw, H.; Zhou, Y.; Li, Y.; Jin, Z.; Sudmeier, J.L.; Lai, J.H.; Bachovchin, W.W. Dipeptide boronic acid inhibitors of dipeptidyl peptidase IV: determinants of potency and in vivo efficacy and safety (2008), J. Med. Chem., 51, 6005-6013.
[Fuchs 2009] Fuchs, H.; Tillement, J.P.; Urien, S.; Greischel, A.; Roth, W. Concentration-dependent plasma protein binding of the novel dipeptidyl peptidase 4 inhibitor BI 1356 due to saturable binding to its target in plasma of mice, rats and humans (2009), J. Pharm. Pharmacol., 61, 55-62.
[Thomas 2008] Thomas, L.; Eckhardt, M.; Langkopf, E.; Tadayyon, M.; Himmelsbach, F.; Mark, M. (R)-8-(3-amino-piperidin-1-yl)-7-but-2-ynyl-3-methyl-1-(4-methyl-quinazolin-2-ylmethyl)-3,7-dihydro-purine-2,6-dione (BI 1356), a novel xanthine-based dipeptidyl peptidase 4 inhibitor, has a superior potency and longer duration of action compared with oth (2008), J. Pharmacol. Exp. Ther., 325, 175-182.
[Michel 2008] Michel, M.C.; Fliers, E.; Van Noorden, C.J. Dipeptidyl peptidase IV inhibitors in diabetes: more than inhibition of glucagon-like peptide-1 metabolism? (2008), Naunyn Schmiedebergs Arch. Pharmacol., 377, 205-207.
[Kirino 2009a] Kirino, Y.; Kamimoto, T.; Sato, Y.; Kawazoe, K.; Minakuchi, K.; Nakahori, Y. Increased plasma dipeptidyl peptidase IV (DPP IV) activity and decreased DPP IV activity of visceral but not subcutaneous adipose tissue in impaired glucose tolerance rats induced by high-fat or high-sucrose diet (2009), Biol. Pharm. Bull., 32, 463-467.
[Nordhoff 2009a] Nordhoff, S.; Cerezo-Galvez, S.; Deppe, H.; Hill, O.; Lopez-Canet, M.; Rummey, C.; Thiemann, M.; Matassa, V.G.; Edwards, P.J.; Feurer, A. Discovery of beta-homophenylalanine based pyrrolidin-2-ylmethyl amides and sulfonamides as highly potent and selective inhibitors of dipeptidyl peptidase IV (2009), Bioorg. Med. Chem. Lett., 19, 4201-4203.
[Gupta 2009b] Gupta, R.C.; Chhipa, L.; Mandhare, A.B.; Zambad, S.P.; Chauthaiwale, V.; Nadkarni, S.S.; Dutt, C. Novel N-substituted 4-hydrazino piperidine derivative as a dipeptidyl peptidase IV inhibitor (2009), Bioorg. Med. Chem. Lett., 19, 5021-5025.
[Yeh 2010] Yeh, T.K.; Tsai, T.Y.; Hsu, T.; Cheng, J.H.; Chen, X.; Song, J.S.; Shy, H.S.; Chiou, M.C.; Chien, C.H.; Tseng, Y.J.; Huang, C.Y.; Yeh, K.C.; Huang, Y.L.; Huang, C.H.; Huang, Y.W.; Wang, M.H.; Tang, H.K.; Chao, Y.S.; Chen, C.T.; Jiaang, W.T. (2S,4S)-1-[2-(1,1-dimethyl-3-oxo-3-pyrrolidin-1-yl-propylamino)acetyl]-4-fluoro-pyrrolidine-2-carbonitrile: a potent, selective, and orally bioavailable dipeptide-derived inhibitor of dipeptidyl peptidase IV (2010), Bioorg. Med. Chem. Lett., 20, 3596-3600.
[Krupina 2009] Krupina, N.A.; Kushnareva, E.Y.; Khlebnikova, N.N.; Zolotov, N.N.; Kryzhanovskii, G.N. Behavioral changes in rats induced by a dipeptidyl peptidase IV inhibitor methionyl-2(S)-cyanopyrrolidine: experimental model of anxiety-depression disorder (2009), Bull. Exp. Biol. Med., 147, 285-290.
[Luft 2010] Luft, V.C.; Schmidt, M.I.; Pankow, J.S.; Hoogeveen, R.C.; Couper, D.; Heiss, G.; Duncan, B.B.; Duncan, B.B. Dipeptidyl peptidase IV and incident diabetes: the Atherosclerosis Risk in Communities (ARIC) study (2010), Diabetes Care, 33, 1109-1111.
[Kiraly 2009] Kiraly, K.; Szalay, B.; Szalai, J.; Barna, I.; Gyires, K.; Verbeken, M.; Ronai, A.Z. Intrathecally injected Ile-Pro-Ile, an inhibitor of membrane ectoenzyme dipeptidyl peptidase IV, is antihyperalgesic in rats by switching the enzyme from hydrolase to synthase functional mode to generate endomorphin 2 (2009), Eur. J. Pharmacol., 620, 21-26.
[Hung 2009] Hung, T.T.; Wu, J.Y.; Liu, J.F.; Cheng, H.C. Epitope analysis of the rat dipeptidyl peptidase IV monoclonal antibody 6A3 that blocks pericellular fibronectin-mediated cancer cell adhesion (2009), FEBS J., 276, 6548-6559.
[Kirino 2009b] Kirino, Y.; Sato, Y.; Kamimoto, T.; Kawazoe, K.; Minakuchi, K.; Nakahori, Y. Interrelationship of dipeptidyl peptidase IV (DPP4) with the development of diabetes, dyslipidaemia and nephropathy: A streptozotocin-induced model using wild-type and DPP4-deficient rats (2009), J. Endocrinol., 200, 53-61.
[Alponti 2011] Alponti, R.F.; Frezzatti, R.; Barone, J.M.; Alegre, V.D.; Silveira, P.F. Dipeptidyl peptidase IV in the hypothalamus and hippocampus of monosodium glutamate obese and food-deprived rats (2011), Metab. Clin. Exp., 60, 234-242.
[Arscott 2009] Arscott, W.; LaBauve, A.; May, V.; Wesley, U. Suppression of neuroblastoma growth by dipeptidyl peptidase IV: Relevance of chemokine regulation and caspase activation (2009), Oncogene, 28, 479-491.
[Röhnert 2012] Röhnert, P.; Schmidt, W.; Emmerlich, P.; Goihl, A.; Wrenger, S.; Bank, U.; Nordhoff, K.; Täger, M.; Ansorge, S.; Reinhold, D.; Striggow, F. Dipeptidyl peptidase IV, aminopeptidase N and DPIV/APN-like proteases in cerebral ischemia (2012), J. Neuroinflammation, 9, 44.